Compound: Coagulation factor XIa
KEGG compound C03262

Properties:
  Sequence: (Light chain) IVGGTASVRG EWPWQVTLHT TSPTQRHLCG GSIIGNQWIL TAAHCFYGVE SPKILRVYSG ILNQSEIKED TSFFGVQEII IHDQYKMAES GYDIALLKLE TTVNYTDSQR PICLPSKGDR NVIYTDCWVT GWGYRKLRDK IQNTLQKAKI PLVTNEECQK RYRGHKITHK MICAGYREGG KDACKGDSGG PLSCKHNEVW HLVGITSWGE GCAQRERPGV YTNVVEYVDW ILEKTQAV (Heavy chain) ECVTQLLKDT CFEGGDITTV FTPSAKYCQV VCTYHPRCLL FTFTAESPSE DPTRWFTCVL KDSVTETLPR VNRTAAISGY SFKQCSHQIS ACNKDIYVDL DMKGINYNSS VAKSAQECQE RCTDDVHCHF FTYATRQFPS LEHRNICLLK HTQTGTPTRI TKLDKVVSGF SLKSCALSNL ACIRDIFPNT VFADSNIDSV MAPDAFVCGR ICTHHPGCLF FTFFSQEWPK ESQRNLCLLK TSESGLPSTR IKKSKALSGF SLQSCRHSIP VFCHSSFYHD TDFLGEELDI VAAKSHEACQ KLCTNAVRCQ FFTYTPAQAS CNEGKGKCYL KLSSNGSPTK ILHGRGGISG YTLRLCKMDN ECTTKIKPR (Disulfide bridge: L113-H362)
  Type: Peptide
  Organism: Homo sapiens

Pathways:
  Complement and coagulation cascades (map04610)

Networks:
  Complement cascade (nt06513)
  Coagulation cascade (nt06514)

Cross-references:
  PubChem: 6126
